Organism: Homo sapiens
Source: CancerGeneCensus, role

Members (134):
- ACSL3, ACSL6, AFF1, AKAP9, ALDH2, ASPSCR1, ATIC, BCL7A, BCR, CANT1, CEP43, CEP89, CHCHD7, CHIC2, CLIP1, CLP1, CNTRL, COL1A1, COL2A1, COL3A1, COX6C, CRTC3, DCTN1, DNAJB1, EIF4A2, ELN, EML4, ERC1, EZR, FAM131B, FIP1L1, FNBP1, GAS7, GMPS, GOLGA5, GOPC, GPHN, H4C4, HERPUD1, HLA-A, HMGN2P46, HOOK3, HSP90AA1, HSP90AB1, IL2, IL21R, ITK, JAZF1, KDSR, KIAA1549
- KIF5B, KLK2, KTN1, LASP1, LCP1, LHFPL6, LIFR, LMNA, LSM14A, MDS2, MLLT1, MLLT11, MLLT3, MLLT6, MNX1, MSN, MUC1, MYH11, MYO5A, NACA, NCKIPSD, NCOA1, NFIB, NIN, NONO, NSD1, NUMA1, NUP214, NUTM2B, NUTM2D, OMD, PAFAH1B2, PAX7, PAX8, PCM1, PDE4DIP, PICALM, PIERCE2, PLEC, PPFIBP1, PRCC, PRKD1, PRRX1, PWWP2A, RABEP1, RALGDS, RBM15, RNF213, RPN1, S100A7
- SDC4, SEPTIN5, SEPTIN6, SEPTIN9, SET, SHTN1, SLC45A3, SNX29, SPECC1, SRGAP3, SS18, SS18L1, STRN, TCEA1, TCF12, TFG, TFPT, TFRC, THRAP3, TMPRSS2, TNRC18, TOP1, TPM4, TPR, TRA, TRB, TRIP11, USP9X, VAV1, VTI1A, WDCP, ZCCHC8, ZMYM2, ZNF384

Category: fusion